A biochemical reaction

## Equation
beta-Lactam + H2O <=> Substituted beta-amino acid

## Compounds
H2O (C00001, H2O)
beta-Lactam (C01866)
Substituted beta-amino acid (C03806)

This reaction is beta-lactamhydrolase.
KEGG reaction R03743

## Enzymes
beta-lactamase (EC 3.5.2.6)

## Comment
Penicillin Biosynthesis and Metabolism

## Cross-references
RHEA: 20404
